# PYK2 (protein tyrosine kinase 2 beta)

Organism: Homo sapiens
Source: Phospho.ELM

Substrates and sites (1):
- PTK2B (protein tyrosine kinase 2 beta): Y402 SESCSIESDIYAEIPDETLRR; PMID 15105428
